SBML model, repository ICB-DCM/solverstudy: goldbeter7

Organism: Homo sapiens

Compartments: cytosol (size 1) GO:0005829

Species
- Axin2 protein: symbol A; initial 0.1; UniProt Q9Y2T1 AXIN2
- Axin2/Gsk3 destruction complex: symbol AK; initial 0; fixed; UniProt Q9Y2T1 AXIN2; UniProt P49841 GSK3B
- beta-catenin: symbol B; initial 0.1; InterPro IPR013284
- nuclear beta-catenin: symbol BN; initial 0.001; UniProt P35222 CTNNB1; InterPro IPR013284
- phosph. beta-catenin: symbol Bp; initial 0.1; UniProt P35222 CTNNB1; InterPro IPR013284; KEGG C00562
- Dsh protein: symbol D; initial 2; InterPro IPR003351; UniProt O14640 DVL1
- Dusp6 protein: symbol Dusp; initial 0.1; UniProt Q16828 DUSP6
- active ERK: symbol ERKa; initial 0.2; InterPro IPR008349
- inactive ERK: symbol ERKi; initial 0; fixed; InterPro IPR008349
- ERK total: symbol ERKt; initial 2; InterPro IPR008349
- Lunatic Fringe protein: symbol F; initial 0.001; InterPro IPR017374; UniProt Q8NES3 LFNG
- Fgf: initial 1; InterPro IPR017338
- Gsk3: symbol K; initial 3; UniProt P49841 GSK3B
- Kt: initial 3; UniProt P49841 GSK3B
- Axin2 mRNA: symbol MAx; initial 0.1; CHEBI:33699; Ensembl ENSG00000168646; UniProt Q9Y2T1 AXIN2
- Dusp6 mRNA: symbol MDusp; initial 0.1; UniProt Q16828 DUSP6; Ensembl ENSG00000139318
- Lunatic fringe mRNA: symbol MF; initial 0.1; CHEBI:33699; UniProt Q8NES3 LFNG; InterPro IPR017374
- Notch protein: symbol N; initial 0.5; UniProt P46531 NOTCH1; InterPro IPR008297
- cytosolic NicD: symbol Na; initial 0.2; InterPro IPR008297
- nuclear NicD: symbol Nan; initial 0; InterPro IPR008297
- active Ras: symbol Rasa; initial 0.5; CHEBI:15996; InterPro IPR001806
- inactive Ras: symbol Rasi; initial 0; fixed; CHEBI:17552; InterPro IPR001806
- Ras total: symbol Rast; initial 2; InterPro IPR001806
- active TF X: symbol Xa; initial 0.1; InterPro IPR006715
- inactive TF X: symbol Xi; initial 0; fixed; InterPro IPR006715
- X total: symbol Xt; initial 2; InterPro IPR006715

Reactions
1. AK_dissoc (dissociation): Axin2/Gsk3 destruction complex <=> Axin2 protein + Gsk3
   rate = theta * cytosol * (d1 * AK - a1 * A * K)
   GO:0043241
2. A_degradation (degradation): Axin2 protein => (nothing)
   rate = theta * cytosol * vdAx * A / (KdAx + A)
   GO:0030163
3. A_translation (translation): (nothing) => Axin2 protein
   modifier: Axin2 mRNA (raises the rate)
   rate = theta * cytosol * ksAx * MAx
   GO:0006412
4. BP_dephosphorylation (dephosphorylation): phosph. beta-catenin => beta-catenin
   rate = theta * cytosol * VMP * Bp / (K2 + Bp)
   GO:0006470
5. B_degradation (degradation): beta-catenin => (nothing)
   rate = theta * cytosol * kd1 * B
   GO:0030163
6. B_phosphorylation (phosphorylation): beta-catenin => phosph. beta-catenin
   modifiers: Axin2/Gsk3 destruction complex (raises the rate), Dsh protein, Kt
   rate = theta * cytosol * VMK * KID / (KID + D) * B / (K1 + B) * AK / Kt
   Reactome REACT_11065.1, GO:0006468
7. B_shuttling (transport): nuclear beta-catenin <=> beta-catenin
   rate = theta * cytosol * (kt4 * BN - kt3 * B)
   GO:0006913
8. B_synth: (nothing) => beta-catenin
   rate = theta * cytosol * vsB
   GO:0010467
9. Bp_degradation (degradation): phosph. beta-catenin => (nothing)
   rate = theta * cytosol * kd2 * Bp
   Reactome REACT_11063.1, GO:0030163
10. Dusp_degradation (degradation): Dusp6 protein => (nothing)
   rate = eta * cytosol * vdDusp * Dusp / (KdDusp + Dusp)
   GO:0030163
11. Dusp_translation (translation): (nothing) => Dusp6 protein
   modifier: Dusp6 mRNA (raises the rate)
   rate = eta * cytosol * ksDusp * MDusp
   GO:0006412
12. Erk_activation: (nothing) => active ERK
   modifiers: inactive ERK (raises the rate), active Ras (raises the rate), Ras total (lowers the rate)
   rate = eta * cytosol * VMaErk * Rasa / Rast * ERKi / (KaErk + ERKi)
   Reactome REACT_1482.4
13. Erk_inactivation: active ERK => (nothing)
   modifier: Dusp6 protein (raises the rate)
   rate = eta * cytosol * kcDusp * Dusp * ERKa / (KdErk + ERKa)
   Reactome REACT_12436.1
14. F_degradation (degradation): Lunatic Fringe protein => (nothing)
   rate = epsilon * cytosol * vdF * F / (KdF + F)
   GO:0030163
15. F_translation (translation): (nothing) => Lunatic Fringe protein
   modifier: Lunatic fringe mRNA (raises the rate)
   rate = epsilon * cytosol * ksF * MF
   GO:0006412
16. MAx_degradation (degradation): Axin2 mRNA => (nothing)
   rate = theta * cytosol * vmd * MAx / (Kmd + MAx)
   GO:0006402
17. MAx_trans_BN (transcription): (nothing) => Axin2 mRNA
   modifier: nuclear beta-catenin (raises the rate)
   rate = theta * cytosol * vMB * BN^n / (KaB^n + BN^n)
   GO:0009299
18. MAx_trans_Xa (transcription): (nothing) => Axin2 mRNA
   modifier: active TF X (raises the rate)
   rate = theta * cytosol * vMXa * Xa^m / (KaXa^m + Xa^m)
   GO:0009299
19. MAx_trans_basal (transcription): (nothing) => Axin2 mRNA
   modifier: nuclear beta-catenin
   rate = theta * cytosol * v0
   GO:0009299
20. MDusp_degradation (degradation): Dusp6 mRNA => (nothing)
   rate = eta * cytosol * VMdMDusp * MDusp / (KdMDusp + MDusp)
   GO:0006402
21. MDusp_transkription (transcription): (nothing) => Dusp6 mRNA
   modifier: active TF X (raises the rate)
   rate = eta * cytosol * VMsMDusp * Xa^q / (KaMDusp^q + Xa^q)
   GO:0009299
22. MF_degradation (degradation): Lunatic fringe mRNA => (nothing)
   rate = epsilon * cytosol * vmF * MF / (KdMF + MF)
   GO:0006402
23. MF_transkription (transcription): (nothing) => Lunatic fringe mRNA
   modifier: nuclear NicD (raises the rate)
   rate = epsilon * cytosol * vsFK * Nan^p / (KA^p + Nan^p)
   GO:0009299
24. Notch_activation (cleavage): Notch protein => cytosolic NicD
   modifier: Lunatic Fringe protein (lowers the rate)
   rate = epsilon * cytosol * kc * N * KIF^j / (KIF^j + F^j)
   Reactome REACT_691.2, GO:0007220
25. N_degradation (degradation): Notch protein => (nothing)
   rate = epsilon * cytosol * vdN * N / (KdN + N)
   GO:0030163
26. Na_degradation (degradation): cytosolic NicD => (nothing)
   rate = epsilon * cytosol * VdNa * Na / (KdNa + Na)
   GO:0030163
27. Na_transport (transport): cytosolic NicD <=> nuclear NicD
   rate = epsilon * cytosol * (kt1 * Na - kt2 * Nan)
   Reactome REACT_2155.3, GO:0006913
28. Nan_degradation (degradation): nuclear NicD => (nothing)
   rate = epsilon * cytosol * VdNan * Nan / (KdNan + Nan)
   GO:0030163
29. Ras_activation: (nothing) => active Ras
   modifiers: inactive Ras (raises the rate), Fgf (raises the rate)
   rate = eta * cytosol * VMaRas * Fgf^r / (KaFgf^r + Fgf^r) * Rasi / (KaRas + Rasi)
   Reactome REACT_2010.5, GO:0032856
30. Ras_inactivation: active Ras => (nothing)
   rate = eta * cytosol * VMdRas * Rasa / (KdRas + Rasa)
   GO:0034261
31. X_activation: (nothing) => active TF X
   modifiers: active ERK (raises the rate), ERK total (lowers the rate), inactive TF X (raises the rate)
   rate = eta * cytosol * VMaX * ERKa / ERKt * Xi / (KaX + Xi)
   GO:0051091
32. X_inactivation: active TF X => (nothing)
   rate = eta * cytosol * VMdX * Xa / (KdX + Xa)
   GO:0043433
33. Notch_synthesis: (nothing) => Notch protein
   rate = cytosol * epsilon * vsN
   GO:0010467

Rules and equations
- Xi = Xt - Xa
- ERKi = ERKt - ERKa
- Rasi = Rast - Rasa
- AK = Kt - K
- vsFK = vsF * KIG1 / (KIG1 + K)

Parameters
K1 = 0.28 nanomolar; K2 = 0.03 nanomolar; KA = 0.05 nanomolar; KID = 0.5 nanomolar; KIF = 0.5 nanomolar; KIG1 = 2.5 nanomolar; KaB = 0.7 nanomolar; KaErk = 0.05 nanomolar; KaFgf = 0.5 nanomolar; KaMDusp = 0.5 nanomolar; KaRas = 0.103 nanomolar; KaX = 0.05 nanomolar
KaXa = 0.05 nanomolar; KdAx = 0.63 nanomolar; KdDusp = 0.5 nanomolar; KdErk = 0.05 nanomolar; KdF = 0.37 nanomolar; KdMDusp = 0.5 nanomolar; KdMF = 0.768 nanomolar; KdN = 1.4 nanomolar; KdNa = 0.001 nanomolar; KdNan = 0.001 nanomolar; KdRas = 0.1 nanomolar; KdX = 0.05 nanomolar
Kmd = 0.48 nanomolar; VMK = 5.08 flux; VMP = 1 flux; VMaErk = 3.3 flux; VMaRas = 4.968 flux; VMaX = 1.6 flux; VMdMDusp = 0.5 flux; VMdRas = 0.41 flux; VMdX = 0.5 flux; VMsMDusp = 0.9 flux; VdNa = 0.01 flux; VdNan = 0.1 flux
a1 = 1.8 second order rate constant; d1 = 0.1 first order rate constant; epsilon = 0.3; eta = 0.3; j = 2; kc = 3.45 first order rate constant; kcDusp = 1.35 first order rate constant; kd1 = 0 first order rate constant; kd2 = 7.062 first order rate constant; ksAx = 0.02 first order rate constant; ksDusp = 0.5 first order rate constant; ksF = 0.3 first order rate constant
kt1 = 0.1 first order rate constant; kt2 = 0.1 first order rate constant; kt3 = 0.7 first order rate constant; kt4 = 1.5 first order rate constant; m = 2; n = 2; p = 2; q = 2; r = 2; theta = 1.5; v0 = 0.06 flux; vMB = 1.64 flux
vMXa = 0.5 flux; vdAx = 0.6 flux; vdDusp = 2 flux; vdF = 0.39 flux; vdN = 2.82 flux; vmF = 1.92 flux; vmd = 0.8 flux; vsB = 0.087 flux; vsF = 3 flux; vsN = 0.23 flux